MNXR195710: Succinyl-CoA:citramalate CoA-transferase

Reaction: succinyl-CoA + citramalate = (3S)-citramalyl-CoA + succinate
Mass and charge balanced.
EC numbers: 2.8.3.22 (succinyl-CoA--L-malate CoA-transferase); 2.8.3.7 (Deleted entry)

The same reaction in each source database:
- MetaCyc RXN-14933: succinyl-CoA + citramalate = citramalyl-CoA + succinate
- ModelSEED rxn02121 (Succinyl-CoA:citramalate CoA-transferase; R02956): Succinyl-CoA + Citramalate = Succinate + Citramalyl-CoA
- ModelSEED rxn40728: Succinyl-CoA + Citramalate = Succinate + CPD-15844
